# SdaR - Enterobacteriales

Organism: Enterobacteriales
Source: RegPrecise 3
Regulator type: Transcription factor
Regulation mode: activator
Genomes: Salmonella typhimurium LT2 (9 genes); Erwinia carotovora subsp. atroseptica SCRI1043 (8 genes); Klebsiella pneumoniae subsp. pneumoniae MGH 78578 (10 genes); Citrobacter koseri ATCC BAA-895 (9 genes); Enterobacter sp. 638 (10 genes); Escherichia coli str. K-12 substr. MG1655 (9 genes)
Most common sites: TTTTGTGCATTTGCACAATG, TCATGGGCGTATGCTCAAAA, TAATGAGCGTTTGCACAATG, CTTTGTGCATATGCCCGCAA, CATTGTGCAAACGCTCATTA, TTTTGAGCATACGCCCATGA

Regulated gene orthologs, most conserved first:
- sdaR (Glycerate-responsive transcriptional regulator for hexarate utilization, SdaR family): 6 of 6 genomes (STM0210, ECA3300, KPN_00177, CKO_03205, Ent638_0702, b0162)
- garL (2-dehydro-3-deoxyglucarate aldolase (EC 4.1.2.20)): 6 of 6 genomes (STM3249, ECA3574, KPN_03538, CKO_04523, Ent638_3568, b3126)
- garR (2-hydroxy-3-oxopropionate reductase (EC 1.1.1.60)): 6 of 6 genomes (STM3248, ECA3573, KPN_03537, CKO_04522, Ent638_3567, b3125)
- garK (Glycerate kinase (EC 2.7.1.31)): 6 of 6 genomes (STM3247, ECA3572, KPN_03536, CKO_04521, Ent638_3566, b3124)
- gudP (D-glucarate permease, MFS family): 6 of 6 genomes (STM2962, ECA3577, KPN_03132, CKO_04143, Ent638_3242, b2789)
- gudX (Glucarate dehydratase related protein (EC 4.2.1.-)): 6 of 6 genomes (STM2961, ECA3576, KPN_03131, CKO_04142, Ent638_3241, b2788)
- gudD (Glucarate dehydratase (EC 4.2.1.40)): 6 of 6 genomes (STM2960, ECA3575, KPN_03130, CKO_04141, Ent638_3240, b2787)
- garD (D-galactarate dehydratase (EC 4.2.1.42)): 6 of 6 genomes (STM3250, ECA3578, KPN_03540, CKO_04527, Ent638_3570, b3128)
- garP (D-galactarate permease, MFS family): 3 of 6 genomes (KPN_03539, Ent638_3569, b3127)

Biological process: Glucarate utilization; Galactarate utilization
Effector: Glycerate
Regulator family: SdaR
